Pathway figure: IL-17 inhibited fungal keratitis by reducing the level of CX43 through the AKT signaling pathway
Paper: IL-17 produced by Th17 cells alleviates the severity of fungal keratitis by suppressing CX43 expression in corneal peripheral vascular endothelial cells. Xiu-Hong Qin, et al. Cell Cycle. 2019;18(3):274-287. PMC6380429, F7
Text mining of the figure suggests these Homo sapiens genes: IL17A, PIK3CA, PIK3CB, PIK3CD, PIK3CG, PIK3R3, PIK3R4, PIK3R5, PIK3R6, PIK3R1, PIK3R2, AKT1, AKT2, AKT3, GJA1

Caption: IL-17 inhibited fungal keratitis by reducing the level of CX43 through the AKT signaling pathway. In fungal keratitis, IL-17 secreted by Th17 cells could inhibit the expression of CX43 in the limbal vascular endothelial cells through the AKT signaling pathway, thus inhibiting the development of fungal keratitis.
